# BDKRB1
Organism: Homo sapiens
Protein name: B1 bradykinin receptor

Ligands in cell-cell communication lists:
KNG1 (Kininogen-1): listed by CellCall (via LIANA), CellChatDB (via LIANA), CellChatDB v2, CellPhoneDB (via LIANA), CellPhoneDB v5, CellTalkDB, Cellinker (via LIANA), ConnectomeDB2025, Guide to Pharmacology (via LIANA), HPMR (via LIANA), LIANA consensus, LRdb, NicheNet v1, NicheNet v2, OmniPath ligrecextra, Pavlicev 2017, Ramilowski 2015, connectomeDB2020, iTALK; BRADYKININ signalling; secreted signaling; KEGG: hsa04080; Signaling by Kininogen; ligand-receptor; secreted ligand; literature supported; stimulation; PMID 8856107, 8063797, 9111052, 10422787, 9313952, 34518695, 8735629
(-)-Morphine: listed by MetaLinksDB; metabolite binding; score 382
2-Arachidonyl Glycerol ether: listed by MetaLinksDB; metabolite binding; score 205
AGT (Angiotensinogen): listed by NicheNet v1; predicted
ANXA1 (Annexin A1): listed by NicheNet v1; predicted
APLN (Apelin): listed by NicheNet v1; predicted
APP (Amyloid-beta precursor protein): listed by NicheNet v1; predicted
AVP (Vasopressin-neurophysin 2-copeptin): listed by NicheNet v1; predicted
Acetaldehyde: listed by MetaLinksDB; metabolite binding; score 322
Acetylcholine: listed by MetaLinksDB; metabolite activation; score 921
Adenosine: listed by MetaLinksDB; metabolite binding; score 921
Alfentanil: listed by MetaLinksDB; metabolite binding; score 273
Amitriptyline: listed by MetaLinksDB; metabolite binding; score 286
Amoxapine: listed by MetaLinksDB; metabolite binding; score 214
Amphetamine: listed by MetaLinksDB; metabolite binding; score 275
Anandamide: listed by MetaLinksDB; metabolite binding; score 756; metabolite inhibition
C3 (Complement C3): listed by NicheNet v1; predicted
C5 (Complement C5): listed by NicheNet v1; predicted
CCK (Cholecystokinin): listed by NicheNet v1; predicted
CCL19 (C-C motif chemokine 19): listed by NicheNet v1; predicted
CCL20 (C-C motif chemokine 20): listed by NicheNet v1; predicted
CCL21 (C-C motif chemokine 21): listed by NicheNet v1; predicted
CCL25 (C-C motif chemokine 25): listed by NicheNet v1; predicted
CCL27 (C-C motif chemokine 27): listed by NicheNet v1; predicted
CCL28 (C-C motif chemokine 28): listed by NicheNet v1; predicted
CCL5 (C-C motif chemokine 5): listed by NicheNet v1; predicted
CORT (Cortistatin): listed by NicheNet v1; predicted
CXCL10 (C-X-C motif chemokine 10): listed by NicheNet v1; predicted
CXCL11 (C-X-C motif chemokine 11): listed by NicheNet v1; predicted
CXCL12 (Stromal cell-derived factor 1): listed by NicheNet v1; predicted
CXCL13 (C-X-C motif chemokine 13): listed by NicheNet v1; predicted
CXCL16 (C-X-C motif chemokine 16): listed by NicheNet v1; predicted
CXCL2 (C-X-C motif chemokine 2): listed by NicheNet v1; predicted
CXCL3 (C-X-C motif chemokine 3): listed by NicheNet v1; predicted
CXCL5 (C-X-C motif chemokine 5): listed by NicheNet v1; predicted
CXCL6 (C-X-C motif chemokine 6): listed by NicheNet v1; predicted
CXCL9 (C-X-C motif chemokine 9): listed by NicheNet v1; predicted
Carvedilol: listed by MetaLinksDB; metabolite binding; score 274
Chlorpromazine: listed by MetaLinksDB; metabolite binding; score 267
Ciprofloxacin: listed by MetaLinksDB; metabolite binding; score 282
Clenbuterol: listed by MetaLinksDB; metabolite binding; score 276
Cyclohexylamine: listed by MetaLinksDB; metabolite binding; score 367
D-Mannose: listed by MetaLinksDB; metabolite binding; score 322
Desipramine: listed by MetaLinksDB; metabolite binding; score 280
Dopamine: listed by MetaLinksDB; metabolite binding; score 925
EDN1 (Endothelin-1): listed by NicheNet v1; predicted
EDN2 (Endothelin-2): listed by NicheNet v1; predicted
EDN3 (Endothelin-3): listed by NicheNet v1; predicted
F2 (Prothrombin): listed by NicheNet v1; predicted
GAL (Galanin peptides): listed by NicheNet v1; predicted
GAST (Gastrin): listed by NicheNet v1; predicted
GCG (Pro-glucagon): listed by NicheNet v1; predicted
GHRL (Appetite-regulating hormone): listed by NicheNet v1; predicted
GNRH1 (Progonadoliberin-1): listed by NicheNet v1; predicted
GRP (Gastrin-releasing peptide): listed by NicheNet v1; predicted
Glycine: listed by MetaLinksDB; metabolite binding; score 283
HCRT (Hypocretin neuropeptide precursor): listed by NicheNet v1; predicted
HEBP1 (Heme-binding protein 1): listed by NicheNet v1; predicted
Histamine: listed by MetaLinksDB; metabolite binding; score 954; metabolite activation
INSL5 (Insulin-like peptide INSL5): listed by NicheNet v1; predicted
KISS1 (Metastasis-suppressor KiSS-1): listed by NicheNet v1; predicted
MG(0:0/20:4(5Z,8Z,11Z,14Z)/0:0): listed by MetaLinksDB; metabolite binding; score 910
NMB (Neuromedin-B): listed by NicheNet v1; predicted
NMS (Neuromedin-S): listed by NicheNet v1; predicted
NMU (Neuromedin-U): listed by NicheNet v1; predicted
NPB (Neuropeptide B): listed by NicheNet v1; predicted
NPFF (Pro-FMRFamide-related neuropeptide FF): listed by NicheNet v1; predicted
NPS (Neuropeptide S): listed by NicheNet v1; predicted
NPW (Neuropeptide W): listed by NicheNet v1; predicted
NPY (Pro-neuropeptide Y): listed by NicheNet v1; predicted
NTS (Neurotensin/neuromedin N): listed by NicheNet v1; predicted
Norepinephrine: listed by MetaLinksDB; metabolite binding; score 922
Nortriptyline: listed by MetaLinksDB; metabolite binding; score 286
OXT (Oxytocin-neurophysin 1 proprotein): listed by NicheNet v1; predicted
Oxymetazoline: listed by MetaLinksDB; metabolite binding; score 270
PA(16:0/16:0): listed by MetaLinksDB; metabolite binding; score 322
PDYN (Proenkephalin-B): listed by NicheNet v1; predicted
PE(16:0/16:0): listed by MetaLinksDB; metabolite binding; score 322
PENK (Proenkephalin-A): listed by NicheNet v1; predicted
PF4 (Platelet factor 4): listed by NicheNet v1; predicted
PMCH (Pro-MCH): listed by NicheNet v1; predicted
PNOC (Prepronociceptin): listed by NicheNet v1; predicted
POMC (Pro-opiomelanocortin): listed by NicheNet v1; predicted
PPBP (Platelet basic protein): listed by NicheNet v1; predicted
PPY (Pancreatic polypeptide prohormone): listed by NicheNet v1; predicted
PROK1 (Prokineticin-1): listed by NicheNet v1; predicted
PROK2 (Prokineticin-2): listed by NicheNet v1; predicted
PYY (Peptide YY): listed by NicheNet v1; predicted
Palmitic acid: listed by MetaLinksDB; metabolite binding; score 945; metabolite activation
Polyoxyethylene 40 monostearate: listed by MetaLinksDB; metabolite binding; score 287
Prazosin: listed by MetaLinksDB; metabolite binding; score 366
Prostaglandin E1: listed by MetaLinksDB; metabolite binding; score 271
Prostaglandin E2: listed by MetaLinksDB; metabolite binding; score 938
QRFP (Orexigenic neuropeptide QRFP): listed by NicheNet v1; predicted
RLN3 (Relaxin-3): listed by NicheNet v1; predicted
Retinal: listed by MetaLinksDB; metabolite binding; score 322
SAA1 (Serum amyloid A-1 protein): listed by NicheNet v1; predicted
SST (Somatostatin): listed by NicheNet v1; predicted
Serotonin: listed by MetaLinksDB; metabolite binding; score 928
TAC1 (Protachykinin-1): listed by NicheNet v1; predicted
TAC3 (Tachykinin-3): listed by NicheNet v1; predicted
TRH (Pro-thyrotropin-releasing hormone): listed by NicheNet v1; predicted
Tamsulosin: listed by MetaLinksDB; metabolite binding; score 325
Thioproperazine: listed by MetaLinksDB; metabolite binding; score 275
Thromboxane A2: listed by MetaLinksDB; metabolite inhibition; score 921
Thymidine: listed by MetaLinksDB; metabolite binding; score 205
Trazodone: listed by MetaLinksDB; metabolite binding; score 209
Trehalose: listed by MetaLinksDB; metabolite binding; score 322
UTS2 (Urotensin-2): listed by NicheNet v1; predicted
UTS2B (Urotensin-2B): listed by NicheNet v1; predicted
Uridine 5'-diphosphate: listed by MetaLinksDB; metabolite binding; score 917
Valsartan: listed by MetaLinksDB; metabolite binding; score 417; metabolite activation
XCL1 (Lymphotactin): listed by NicheNet v1; predicted
XCL2 (Cytokine SCM-1 beta): listed by NicheNet v1; predicted
beta-Ionone: listed by MetaLinksDB; metabolite binding; score 322